CDH11 (Homo sapiens): relations recorded in Comparative Toxicogenomics Database
Pathway Commons computed the links between genes from records about chemicals. Many just mean that two genes share a chemical or a treatment in the cited papers.

CDH11 has its expression controlled by CTNNB1 [PMID 19274078]; HSPA1A [PMID 19274078]; NOG [PMID 27188386]; TGFB1 [PMID 30165855].
CDH11 is affected by 17beta-estradiol [PMID 19619570, 30165855, 31614463]; 2,2',4,4'-Tetrabromodiphenyl ether [PMID 19095052]; 2,3,7,8-tetrachlorodibenzodioxine [PMID 16443690, 18495758, 19619570, 19901195, 24035824, 33387578]; 3,3'-diindolylmethane [PMID 18025290]; 5-aza-2'-deoxycytidine [PMID 18025290]; Aflatoxin B2 alpha [PMID 30157460]; CGP 52608 [PMID 28238834]; Copper [PMID 24690739]; Selenium [PMID 19244175]; acrylamide [PMID 32763439]; afimoxifene [PMID 19901195]; aflatoxin B1 [PMID 27153756, 30157460]; all-trans-retinoic acid [PMID 20488242, 20530235, 21934132, 23724009]; aluminium oxide [PMID 19464052]; arsenite(3-) [PMID 23974009]; azoxystrobin [PMID 33512557]; benzo[a]pyrene [PMID 22228805, 27901495, 32234424]; cobalt dichloride [PMID 19320972, 19376846]; curcumin [PMID 18025290]; cyclosporin A [PMID 34681664]; cytarabine [PMID 21198554]; disulfiram [PMID 24690739]; dorsomorphin [PMID 27188386]; doxorubicin [PMID 29803840]; entinostat [PMID 26272509, 27188386].
CDH11 is affected by hydrogen peroxide [PMID 12419474]; lead(0) [PMID 28903495]; lipopolysaccharide [PMID 35953652]; methylmercury chloride [PMID 26272509, 28001369]; mifepristone [PMID 17584828]; niclosamide [PMID 36318118]; p-chloromercuribenzoic acid [PMID 26272509, 27188386]; paclitaxel [PMID 19682730]; paraquat [PMID 34681664]; picoxystrobin [PMID 33512557]; potassium chromate [PMID 22714537]; potassium dichromate [PMID 23718831]; propofol [PMID 35953652]; quercetin [PMID 15309432]; sevoflurane [PMID 35953652]; sodium arsenite [PMID 28589171, 29301061]; sunitinib [PMID 31533062]; tamoxifen [PMID 14699072]; temozolomide [PMID 31758290]; tert-butyl hydroperoxide [PMID 12419474]; trichostatin A [PMID 18025290, 24935251, 26272509]; triclosan [PMID 34681664]; valproic acid [PMID 19101580, 23179753, 24383497, 24935251, 28001369, 29154799].
CDH11 is in a complex with RORA.